C1c-C2c:*-*:C5a+C8y+N1a-C5a+C8y+N2b; N1a-N2b:*-O1b:C1c-C2c
KEGG reaction class RC03299 (atom-type changes at the reaction centre, the different atoms and the matched atoms)

## Substrate-product pairs
Nocardicin A / Nocardicin C
Nocardicin E / Nocardicin G

## Reactions
Nocardicin C + 4 Reduced ferredoxin + 4 H+ + 2 Oxygen <=> Nocardicin A + 4 Oxidized ferredoxin + 3 H2O (R10882)
Nocardicin G <=> Nocardicin E (R10903)

## Pathways
Monobactam biosynthesis (rn00261)
Metabolic pathways (rn01100)
Biosynthesis of secondary metabolites (rn01110)

## Orthologs
nocardicin N-oxygenase [EC:1.14.13.-] (K19106)
